Relations of Homo sapiens PRR20E in Comparative Toxicogenomics Database, through Pathway Commons

PRR20E is affected by valproic acid [PMID 29154799].